Organism: Homo sapiens

Regulation collected from pathway and interaction resources:
- [this gene product] ([this gene product]) represses transcription of [this gene product] [ExTRI, NTNU.Curated, Pavlidis2021; PMID 22194602, 8430097]
- E2F4 (Transcription factor E2F4) regulates transcription of [this gene product] [HTRIdb; PMID 17531812]
- SOX2 (Transcription factor SOX-2) induces transcription of [this gene product] [ExTRI, NTNU.Curated, PAZAR, Pavlidis2021, SIGNOR, DoRothEA confidence D; PMID 22194602]
- hsa-let-7b-5p targets the mRNA of [this gene product] [miRTarBase; PMID 20133835]
- hsa-miR-9 targets the mRNA of [this gene product] [miR2Disease, miRTarBase; PMID 19330006]
- Small molecules without a cited paper, each acts on [this gene product]: 444795 [CancerDrugsDB]
- Binding partners, no direction known: BCL11A [HINT, Lit-BM-17; PMID 22675500, 23975195]; KDM1A [HINT, IntAct; PMID 18391013, 28420882, 36321378]

Intercellular roles and location: intracellular
NetPath pathways: Hedgehog

Target: NR2E1
Identifier: Q9Y466
Protein name: Nuclear receptor subfamily 2 group E member 1